Enzyme: mannokinase
EC 2.7.1.7
Class: Transferases > Transferring phosphorus-containing groups > Phosphotransferases with an alcohol group as acceptor
Systematic name: ATP:D-mannose 6-phosphotransferase
Also called: mannokinase (phosphorylating); D-fructose (D-mannose) kinase

[Reaction]
  ATP + D-mannose = ADP + D-mannose 6-phosphate

[Reactions in KEGG]
  ATP + D-Mannose <=> ADP + D-Mannose 6-phosphate (R01326)

[Substrates]
  ATP; D-mannose

[Products]
  ADP; D-mannose 6-phosphate

[Pathways]
  Fructose and mannose metabolism (map00051)
  Amino sugar and nucleotide sugar metabolism (map00520)
  Metabolic pathways (map01100)

[History]
  EC 2.7.1.7 created 1961

[References]
  BUEDING E and MACKINNON JA. Hexokinases of Schistosoma mansoni. J Biol Chem 215:495-506 (1955) PMID:13242546
